Pardoprunox hydrochloride (USAN)
KEGG drug D09366

Properties
- Formula: C12H15N3O2. HCl
- Exact mass: 269.0931
- Mol weight: 269.73

Efficacy
- Antiparkinsonian, Dopamine receptor agonist

Targets
- DRD2
- DRD3
- HTR1A

Pathways of the targets
- Neuroactive ligand-receptor interaction (hsa04080)
- Serotonergic synapse (hsa04726)
- Dopaminergic synapse (hsa04728)

Class
- Neuropsychiatric agent
- DG01483  5-HT1A-receptor agonist

Classification
- Drug groups > Neuropsychiatric agent > DG01483  5-HT1A-receptor agonist > DG01324  Pardoprunox
- Target-based classification of drugs > G Protein-coupled receptors > Rhodopsin family > Dopamine > DRD2
- Target-based classification of drugs > G Protein-coupled receptors > Rhodopsin family > Dopamine > DRD3
- Target-based classification of drugs > G Protein-coupled receptors > Rhodopsin family > Serotonin > HTR1A

Comment
- Treatment of Parkinson's disease, restless legs syndrome
- Chemical structure group: DG01324

Cross-references
- CAS: 269718-83-4
- PubChem: 96026046
- LigandBox: D09366
